# Penciclovir
KEGG compound C07417

Properties
  Formula: C10H15N5O3
  Exact mass: 253.1175
  Mol weight: 253.26

Classification
  Prodrugs [br08324.html]

Comment
  Same as: D05407

Cross-references
  CAS: 39809-25-1
  PubChem: 9621
  PDB-CCD: PE2[PDBj]
  NIKKAJI: J228.035C
